PRDM16 (Homo sapiens): relations recorded in Comparative Toxicogenomics Database
Gene-to-gene relations here were derived automatically, often by joining two papers through a shared chemical. They need not mean that one gene acts on the other.

PRDM16 has its expression controlled by NOG [PMID 27188386].
PRDM16 is affected by 17beta-estradiol [PMID 31614463]; 2,3,7,8-tetrachlorodibenzodioxine [PMID 28011154]; 4,4'-sulfonyldiphenol [PMID 31601247]; Aflatoxin B2 alpha [PMID 30157460]; Arsenic [PMID 25304211, 31135185]; N(alpha)-methyl-L-tryptophan [PMID 31054353]; Nor-9-carboxy-delta9-THC [PMID 30521419]; O-methyleugenol [PMID 32234424]; Resveratrol [PMID 23557933]; aflatoxin B1 [PMID 30157460, 32234424]; all-trans-retinoic acid [PMID 21934132]; arsenite(3-) [PMID 23974009]; benzo[a]pyrene [PMID 27901495, 30157460, 32234424]; benzo[e]pyrene [PMID 30157460]; bis(2-ethylhexyl) phthalate [PMID 31163220]; bisphenol A [PMID 31601247]; copper(II) sulfate [PMID 19549813]; cyclosporin A [PMID 20106945]; daunorubicin [PMID 26537877, 28940058]; dexamethasone [PMID 19853017]; dorsomorphin [PMID 27188386]; doxorubicin [PMID 26537877, 28940058]; entinostat [PMID 26272509, 27188386]; folic acid [PMID 21867686]; fonofos [PMID 22847954].
PRDM16 is affected by fulvestrant [PMID 31601247]; methapyrilene [PMID 30157460]; methylmercury chloride [PMID 28001369]; mitoxantrone [PMID 26537877, 28940058]; nickel atom [PMID 24768652, 25583101]; panobinostat [PMID 27188386]; paracetamol [PMID 22230336, 26690555, 29067470, 33387578]; parathion [PMID 22847954]; pentanal [PMID 26079696]; perfluorononanoic acid [PMID 32588087]; pesticide [PMID 30248838]; phenylmercury acetate [PMID 26272509, 27188386]; propanal [PMID 26079696]; sodium arsenite [PMID 29301061, 37682722]; terbufos [PMID 22847954]; tofacitinib [PMID 25487280]; tributylstannane [PMID 28011154]; trichostatin A [PMID 24935251, 26272509, 27188386]; urethane [PMID 28818685]; valproic acid [PMID 23179753, 24383497, 26272509, 27188386, 28001369, 29154799]; vorinostat [PMID 26272509, 27188386].